Pathway: L-threonine biosynthesis
Organism: Nitrosospira multiformis (strain ATCC 25196 / NCIMB 11849 / C 71)

Class: Amino-acid biosynthesis

Sub-pathway: L-threonine from L-aspartate
Step 4 of 5: Homoserine kinase, gene thrB (Nmul_A0565), UniProt Q2YBJ8, EC 2.7.1.39
  L-homoserine + ATP = O-phospho-L-homoserine + ADP + H(+) [RHEA:13985]
  Evidence for the pathway: by sequence model
